Organism: Homo sapiens
Source: CollecTRI
Content: signed transcription factor to target gene interactions collected from curated and text-mined resources

Activated targets (5):
- ATP6V0E1 (ATPase H+ transporting V0 subunit e1): SIGNOR, TRRUST; PMID 21132541
- CFB (complement factor B): SIGNOR, TRRUST; PMID 21132541
- MAPKAPK3 (MAPK activated protein kinase 3): SIGNOR, TRRUST; PMID 21132541
- MX1 (MX dynamin like GTPase 1): SIGNOR, TRRUST; PMID 21132541
- TGFBR3 (transforming growth factor beta receptor 3): SIGNOR, TRRUST; PMID 21132541

Repressed targets (6):
- LY96 (lymphocyte antigen 96): SIGNOR, TRRUST; PMID 21132541
- RDX (radixin): SIGNOR, TRRUST; PMID 21132541
- TNFRSF11B (TNF receptor superfamily member 11b): SIGNOR, TRRUST; PMID 21132541
- RASGRP3 (RAS guanyl releasing protein 3): SIGNOR, TRRUST; PMID 21132541
- STAT1 (signal transducer and activator of transcription 1): SIGNOR, TRRUST; PMID 21132541
- LGALS3BP (galectin 3 binding protein): SIGNOR, TRRUST; PMID 21132541

Targets with no sign in the literature, counted as activated by default (1):
- DGKG (diacylglycerol kinase gamma): SIGNOR, TRRUST; PMID 21132541

Transcription factor: CREB5 (cAMP responsive element binding protein 5)
